taleranol
Oncorhynchus mykiss, Comparative Toxicogenomics Database, MeSH C028226

Taleranol results in increased activity of protein:
- ESR1 (PMID 11331656)
